Organism: Rattus norvegicus
Source: PhosphoSitePlus regulatory sites

Modified sites with a known effect (1):
- S137 phosphorylation: PPPLNNLsPYRDDGK | process: cell motility, altered | PMID 18701695

Protein: Wasf2 (WASP family member 2)
Protein type: Actin-binding; Motility/polarity/chemotaxis
UniProt: Q5FWU0
